3-carbamoyloxy-2-phenylpropionic acid
Homo sapiens, Comparative Toxicogenomics Database, MeSH C083197

Effects on cell and tissue processes:
- [[[Felbamate results in increased xenobiotic metabolic process] which results in increased oxidation of SCH 54388] which results in increased chemical synthesis of 3-carbamoyl-2-phenylpropionaldehyde] which results in increased chemical synthesis of 3-carbamoyloxy-2-phenylpropionic acid, in Liver (PMID 35786679)
